Cd14: innate immunity interactions
Curated in InnateDB. Organism: Mus musculus.

- Cd14 interacts with Tlr3 (physical association). tandem affinity purification, macrophage, ascites, PMID 21078886
- Cd14 interacts with Tlr7 (physical association). tandem affinity purification, macrophage, ascites, PMID 21078886
- Cd14 interacts with Tlr8 (physical association). tandem affinity purification, macrophage, ascites, PMID 21078886
- Cd14 interacts with Tlr9 (physical association). tandem affinity purification, macrophage, ascites, PMID 21078886
- Itgam interacts with Cd14 (physical association). anti bait coimmunoprecipitation, macrophage, ascites, PMID 25965346
- Myo18a interacts with Cd14 (physical association). anti bait coimmunoprecipitation, macrophage, ascites, PMID 25965346